CTNNAL1 (Homo sapiens): relations recorded in Comparative Toxicogenomics Database
Pathway Commons computed the links between genes from records about chemicals. Many just mean that two genes share a chemical or a treatment in the cited papers.

CTNNAL1 controls expression of TGFB1 [PMID 29791759]; TWIST1 [PMID 29791759].
CTNNAL1 has its expression controlled by ESR1 [PMID 18310284]; ESR2 [PMID 18310284].
CTNNAL1 is affected by (+)-catechin [PMID 24763279]; (-)-demecolcine [PMID 23649840]; Aflatoxin B2 alpha [PMID 30157460]; Arsenic [PMID 32525701]; Arsenic Trioxide [PMID 22521957]; Delta(9)-tetrahydrocannabinol [PMID 29691375]; Enterolactone [PMID 19167446]; FR900359 [PMID 37730182]; N(alpha)-methyl-L-tryptophan [PMID 31054353]; Resveratrol [PMID 19167446]; Vincristine [PMID 23649840]; acrolein [PMID 32699268]; acrylamide [PMID 32763439]; aflatoxin B1 [PMID 19770486, 22100608, 27153756]; all-trans-retinoic acid [PMID 15498508, 33167477]; alpha-pinene [PMID 32699268]; antimycin A [PMID 33512557]; aristolochic acid A [PMID 33212167]; atrazine [PMID 22378314]; benzo[a]pyrene [PMID 32234424]; benzo[e]pyrene [PMID 30157460]; bisphenol A [PMID 29275510, 32145629]; cadmium dichloride [PMID 26472689]; caffeine [PMID 35688186]; carmustine [PMID 15980968].
CTNNAL1 is affected by cisplatin [PMID 27392435, 27594783]; copper(II) sulfate [PMID 19549813]; coumestrol [PMID 18310284, 19167446]; cyclosporin A [PMID 20106945, 25562108, 27989131]; deguelin [PMID 33512557]; dicrotophos [PMID 28302478]; fenpyroximate [PMID 33512557]; fulvestrant [PMID 31601247]; kojic acid [PMID 16595896]; methapyrilene [PMID 30157460]; mifepristone [PMID 17584828]; nickel sulfate [PMID 22714537]; ozone [PMID 22359570, 23000764, 23033980, 28652203, 29791759, 32699268]; paracetamol [PMID 26690555, 33387578]; perfluorooctanoic acid [PMID 26879310]; phenobarbital [PMID 19159669]; picoxystrobin [PMID 33512557]; piroxicam [PMID 21858171]; silicon dioxide [PMID 25895662]; simvastatin [PMID 17428261]; tamibarotene [PMID 15498508]; temozolomide [PMID 31758290]; valproic acid [PMID 25979313, 29154799]; volatile organic compound [PMID 32699268].